proSAAS
KEGG ortholog K23596
Symbol: PCSK1N

Functional classification:
  KEGG Orthology (KO) > Brite Hierarchies > Protein families: metabolism > Peptidases and inhibitors
  Peptidases and inhibitors > Peptidase inhibitors > Family I49: proSAAS family

Genes in model organisms:
  Homo sapiens (human): PCSK1N
  Mus musculus (house mouse): Pcsk1n
  Rattus norvegicus (rat): Pcsk1n
  Danio rerio (zebrafish): pcsk1nl

Cross-references:
  GO: 0004867

References:
  Fricker LD et al. Identification and characterization of proSAAS, a granin-like neuroendocrine peptide precursor that inhibits prohormone processing. J Neurosci 20:639-48 (2000) PMID:10632593
